MNXR173075: 2-hydroxy-1,2-diphenylethanone benzaldehyde-lyase (benzaldehyde-forming)

Reaction: 2 benzaldehyde (MNXM371) = (S)-benzoin (MNXM5393)
Mass and charge balanced.
Compounds:
- benzaldehyde (MNXM371; chebi:17169), C7H6O, charge 0, SMILES O=CC1=CC=CC=C1
- (S)-benzoin (MNXM5393; chebi:51510), C14H12O2, charge 0, SMILES O=C(C1=CC=CC=C1)[C@@H](O)C1=CC=CC=C1
EC numbers: 4.1.2.38 (benzoin aldolase)

The same reaction in each source database:
- ModelSEED rxn15008 (2-hydroxy-1,2-diphenylethanone benzaldehyde-lyase (benzaldehyde-forming); R00027): (S)-Benzoin = 2 Benzaldehyde
